L-valine biosynthesis in Polynucleobacter necessarius subsp. necessarius (strain STIR1)

Class: Amino-acid biosynthesis

Sub-pathway: L-valine from pyruvate
Step 2 of 4: Ketol-acid reductoisomerase (NADP(+)), gene ilvC (Pnec_0812), UniProt B1XUJ0, EC 1.1.1.86
  (2R)-2,3-dihydroxy-3-methylbutanoate + NADP(+) = (2S)-2-acetolactate + NADPH + H(+) [RHEA:22068]
  (2R,3R)-2,3-dihydroxy-3-methylpentanoate + NADP(+) = (S)-2-ethyl-2-hydroxy-3-oxobutanoate + NADPH + H(+) [RHEA:13493]
  Cofactors: Mg(2+)
  Evidence for the pathway: by sequence model
Step 3 of 4: Dihydroxy-acid dehydratase, gene ilvD (Pnec_1170), UniProt B1XVE9, EC 4.2.1.9
  (2R)-2,3-dihydroxy-3-methylbutanoate => 3-methyl-2-oxobutanoate + H2O [RHEA:24809]
  (2R,3R)-2,3-dihydroxy-3-methylpentanoate => (S)-3-methyl-2-oxopentanoate + H2O [RHEA:27694]
  Cofactors: [2Fe-2S] cluster, Mg(2+)
  Function: Functions in the biosynthesis of branched-chain amino acids. Catalyzes the dehydration of (2R,3R)-2,3-dihydroxy-3-methylpentanoate (2,3-dihydroxy-3-methylvalerate) into 2-oxo-3-methylpentanoate (2-oxo-3-methylvalerate) and of (2R)-2,3-dihydroxy-3-methylbutanoate (2,3-dihydroxyisovalerate) into 2-oxo-3-methylbutanoate (2-oxoisovalerate), the penultimate precursor to L-isoleucine and L-valine, respectively.
  Evidence for the pathway: by sequence model
